Exchange and demand reactions in an unnamed organism
Subsystem of iBsu1103 (BioModels MODEL2408030002), a genome-scale metabolic model of an unnamed organism. It holds 263 reactions.

Boundary reactions, extracellular, leaves the system: poly gamma glutamic acid (C5H7O)n; L Gulono 1,4 lactone; Heme_C34H30FeN4O4; Urea_CH4N2O; 3 aminobutanoic acid; Thiamin_C12H17N4OS; D Allose; D Sorbitol; 2 Deoxy D glucose 6 phosphate; Maltose_C12H22O11; Propanoate_C3H5O2; D O Phosphoserine; dTMP_C10H14N2O8P; 6 Deoxy L galactose; (R,R) Butane 2,3 diol; ala L glu L; chromate_H2O4Cr; D Arabinose; D Glucose 6 phosphate; D Glucosamine; gly pro L; D Serine; MOPS_C7H14NO4S; Arbutin_C12H16O7; Cytidine_C9H13N3O5; Deoxyribose_C5H10O4; Lanthionine_C6H10N2O4S; D Ribose; AMP_C10H13N5O7P; Salicyl alcohol; ethanesulfonate_C2H5O3S; Sucrose_C12H22O11; 3' AMP; p Benzenediol; L Glucitol; Xanthosine_C10H12N4O6; D Galactose; L Ornithine; D Glucose 1 phosphate; Melibiose_C12H22O11; L Citrulline; Glycerol_C3H8O3; Galactitol_C6H14O6; 5 Methylthio D ribose; D Methionine; Ethanolamine_C2H8NO; Guanosine_C10H13N5O5; Pyrophosphate_H2O7P2; D Mannose; Citrate_C6H5O7; Mannitol_C6H14O6; Phenethylamine_C8H12N; Arsenite_H3O3As; Raffinose_C18H32O16; 4 Aminobutanoate; D Glucarate; GMP_C10H13N5O8P; D Xylose; Ferroxamine_C25H46FeN6O8; L Djenkolic acid; gamma butyrobetaine; 6 Phospho D gluconate; ARSENOBETAINE_C5H11O2As; Phenylacetaldehyde_C8H8O; Methanesulfonic acid; 3' CMP; Triphosphate_HO10P3; myo Inositol; meso Tartaric acid; 3 Phospho D glycerate; (R) Malate; Lipoate_C8H13O2S2; 2 Hydroxyethanesulfonate; Butyro betaine; L Asparagine; D fructose 6 phosphate; Phosphoenolpyruvate_C3H3O6P; Ala His; Palatinose_C12H22O11; D Galactarate; Guanine_C5H5N5O; Salicin_C13H18O7; Salicylate_C7H5O3; Cellobiose_C12H22O11; Acetamide_C2H5NO; Putrescine_C4H14N2; L Homoserine; 2',3' Cyclic AMP; gly glu L; L Cysteine; Formate_CHO2; Pyruvate_C3H3O3; gly asn L; (S)(+) Allantoin; Folate_C19H17N7O6; Nitrate_NO3; L Glutamine; N Acetyl D mannosamine; 2 Phosphoglycolate; L Cysteate; L Rhamnose; Biotin_C10H15N2O3S; Riboflavin_C17H20N4O6; Thiamin monophosphate; UMP_C9H12N2O9P; Adenosine 2' phosphate; 2 (beta D Glucosyl) sn glycerol; met L ala L; Uridine 2' phosphate; D Mannose 1 phosphate; beta Alanine; Dextrin_C36H62O31; L Carnitine; Choline_C5H14NO; Cob(II)alamin_C62H89CoN13O14P; CMP_C9H13N3O8P; 2',3' Cyclic UMP; D Mannose 6 phosphate; gly asp L; D Glucuronate; Fumarate_C4H2O4; (S) Lactate; Succinate_C4H4O4; D Alanine; D Fructose; Thioglycolate_C2H3O2S; Maltotriose_C18H32O16; Acetoacetate_C4H5O3; Trimetaphosphate_O9P3; Ferrichrome_C27H45FeN9O12; Vitamin B12; D Glutamate; Acetate_C2H3O2; Glyoxylate_C2HO3; 2 Dehydro 3 deoxy D gluconate; Puromycin_C22H30N7O5; Nitrite_NO2; 2 Oxoglutarate; N Acetylneuraminate; Xanthine_C5H4N4O2; Cytosine_C4H5N3O; Nickel_Ni; Ethanolamine phosphate; Gly Met; ala L Thr L; Adenine_C5H5N5; Choline phosphate; Glycerone_C3H6O3; Hydrogen sulfide; Taurine_C2H7NO3S.

Boundary reactions, extracellular, leaves the system: phosphoserine_C3H7NO6P; D Glucosamine 6 phosphate; Gly Gln; Chorismate_C10H8O6; Ala Leu; Cytidine 2' phosphate; butanesulfonate_C4H9O3S; Carbamoyl phosphate_CH3NO5P; L Arabitol; 3' UMP; L Sorbose; 2',3' Cyclic CMP; Urate_C5H4N4O3; Sulfoacetate_C2H2O5S; L alanylglycine; Arsenic acid; D Galacturonate; Lactose_C12H22O11; Crotono betaine; sn Glycerol 3 phosphate; 2 Phospho D glycerate; Betaine_C5H11NO2; Antimonite_Sb; L Threonine O 3 phosphate; Ethanol_C2H6O; Glycolate_C2H3O3; Glycogen_C30H52O26; ala L asp L; D Gluconic acid; alpha,alpha Trehalose; (S) Malate; N Acetyl D glucosamine; L Arabinose; L Arginine phosphate; Stachydrine_C7H13NO2; Guanosine 3' phosphate; Ectoine_C6H10N2O2; Lead_Pb; Cys Gly; Choline sulfate; Ala Gln; beta Methylglucoside; hexanesulfonate_C6H13O3S; 4-Hydroxyphenylacetate_C8H7O3; N Acetyl D galactosamine; Stachyose_C24H42O21; Butanoic acid; Oxalate_C2O4; (R,R) Tartaric acid; N Acetyl L glutamate; 4 Hydroxybenzoate; 3',5' Cyclic AMP; myo Inositol hexakisphosphate; Thiosulfate_O3S2; 2 Oxobutanoate; Cystathionine_C7H14N2O4S; Glutathione_C10H16N3O6S; Diacetyl_C4H6O2; Agmatine_C5H16N4; Acetoin_C4H8O2; Tyramine_C8H12NO; 4 Hydroxyphenylacetaldehyde.

Boundary reactions, cytosol, leaves the system: poly gamma glutamic acid (C5H7O)n; Biomass.

Boundary reactions, extracellular, both ways: Chloride_Cl; Hypoxanthine_C5H4N4O; H2O_H2O; Pantothenate_C9H16NO5; L Glutamate; Uracil_C4H4N2O2; L Aspartate; Orthophosphate_HO4P; L Alanine; Fe2+_Fe; Manganese_Mn; L Histidine; L Serine; H+_H; L Cystine; L Proline; Glycine_C2H5NO2; Copper2_Cu; L Arginine; Molybdate_H2MoO4; Hg2+_Hg; Nicotinate_C6H4NO2; Adenosine_C10H13N5O4; Fe3+_Fe; Uridine_C9H12N2O6; Sodium_Na; L Isoleucine; L Tyrosine; Thymidine_C10H14N2O5; Deoxycytidine_C9H13N3O4; ca2_Ca; D Glucose; L Methionine; Sulfate_O4S; L Valine; L Threonine; NH3_H4N; L Tryptophan; L Lysine; Magnesium_Mg; Zinc_Zn; Cobalt_Co; Deoxyadenosine_C10H13N5O3; L Leucine; Oxygen_O2; CO2_CO2; Potassium_K; Inosine_C10H12N4O5; L Phenylalanine.